Caption: Schematic representation of mechanisms of action of ABZ and OTS co-delivered by lipid-coated calcium phosphate (LCP) nanoparticles via dual-targeting PD-L1 and FA receptor. (A) Endosomal/lysosomal escape of OTS-ABZ-LCP nanoparticles with acid-triggered ABZ and OTS964 release; (B) tubulin polymerisation inhibition by ABZ; (C) oxidative stress of mitochondria (such as ⋅OH radicals) induced by ABZ and OTS964; and (D) TOPK pathway inhibition by OTS964.
Paper: PD-L1-Targeted Co-Delivery of Two Chemotherapeutics for Efficient Suppression of Skin Cancer Growth. Fatemeh Movahedi, et al. Pharmaceutics. 2022 Jul;14(7):1488. PMC9318418, S1
Pathway figure: PD-L1-Targeted Co-Delivery of Two Chemotherapeutics for Efficient Suppression of Skin Cancer Growth
